Ascites
Organism: Homo sapiens
Source: Exocarta, tissue

Members (6):
ADAM10, ANXA1, CD81, CD9, HLA-DRA, HSPA4